MNXR191461: rhamnopyranosyl-N-acetylglucosaminyl-diphospho-decaprenol beta-1,3/1,4-galactofuranosyltransferase

Reaction: UDP (MNXM1102128) + beta-D-galactofuranosyl-(1->5)-beta-D-galactofuranosyl-(1->4)-alpha-L-rhamnosyl-(1->3)-N-acetyl-alpha-D-glucosaminyl-diphospho-trans,octa-cis-decaprenol (MNXM1108561) + H(+) (MNXM1) = UDP-alpha-D-galactofuranose (MNXM1102185) + beta-D-galactofuranosyl-(1->4)-alpha-L-rhamnosyl-(1->3)-N-acetyl-alpha-D-glucosaminyl-diphospho-trans-octa-cis-decaprenol (MNXM1106199)
Mass and charge balanced.
Compounds:
- UDP (MNXM1102128; chebi:58223), C9H11N2O12P2, charge -3, SMILES O=C1C=CN([C@@H]2O[C@H](COP(=O)([O-])OP(=O)([O-])[O-])[C@@H](O)[C@H]2O)C(=O)N1
- beta-D-galactofuranosyl-(1->5)-beta-D-galactofuranosyl-(1->4)-alpha-L-rhamnosyl-(1->3)-N-acetyl-alpha-D-glucosaminyl-diphospho-trans,octa-cis-decaprenol (MNXM1108561; chebi:67210), C76H125NO26P2, charge -2, SMILES CC(=O)N[C@H]1[C@@H](OP(=O)([O-])OP(=O)([O-])OC/C=C(/C)CC/C=C(/C)CC/C=C(/C)CC/C=C(/C)CC/C=C(/C)CC/C=C(/C)CC/C=C(/C)CC/C=C(/C)CC/C=C(\C)CCC=C(C)C)O[C@H](CO)[C@@H](O)[C@@H]1O[C@@H]1O[C@@H](C)[C@H](O[C@@H]2O[C@@H]([C@@H](CO)O[C@@H]3O[C@@H]([C@H](O)CO)[C@H](O)[C@H]3O)[C@H](O)[C@H]2O)[C@@H](O)[C@H]1O
- H(+) (MNXM1; mnx:PROTON), H, charge 1, SMILES [H+]
- UDP-alpha-D-galactofuranose (MNXM1102185; chebi:66915), C15H22N2O17P2, charge -2, SMILES O=C1C=CN([C@@H]2O[C@H](COP(=O)([O-])OP(=O)([O-])O[C@H]3O[C@@H]([C@H](O)CO)[C@H](O)[C@H]3O)[C@@H](O)[C@H]2O)C(=O)N1
- beta-D-galactofuranosyl-(1->4)-alpha-L-rhamnosyl-(1->3)-N-acetyl-alpha-D-glucosaminyl-diphospho-trans-octa-cis-decaprenol (MNXM1106199; chebi:67211), C70H115NO21P2, charge -2, SMILES CC(=O)N[C@H]1[C@@H](OP(=O)([O-])OP(=O)([O-])OC/C=C(/C)CC/C=C(/C)CC/C=C(/C)CC/C=C(/C)CC/C=C(/C)CC/C=C(/C)CC/C=C(/C)CC/C=C(/C)CC/C=C(\C)CCC=C(C)C)O[C@H](CO)[C@@H](O)[C@@H]1O[C@@H]1O[C@@H](C)[C@H](O[C@@H]2O[C@@H]([C@H](O)CO)[C@H](O)[C@H]2O)[C@@H](O)[C@H]1O
EC numbers: 2.4.1; 2.4.1.-

The same reaction in each source database:
- MetaCyc RXN-11075 (rhamnopyranosyl-N-acetylglucosaminyl-diphospho-decaprenol beta-1,3/1,4-galactofuranosyltransferase): beta-D-galactofuranosyl-(1->4)-alpha-L-rhamnopyranosyl-(1->3)-N-acetyl-alpha-D-glucosaminyl-diphospho-trans,octacis-decaprenol + UDP-alpha-D-galactofuranose => H+ + beta-D-galactofuranosyl-(1->5)-beta-D-galactofuranosyl-(1->4)-alpha-L-rhamnopyranosyl-(1->3)-N-acetyl-alpha-D-glucosaminyl-diphospho-trans,octacis-decaprenol + UDP
- Rhea 34387: beta-D-galactofuranosyl-(1->4)-alpha-L-rhamnosyl-(1->3)-N-acetyl-alpha-D-glucosaminyl-diphospho-trans-octa-cis-decaprenol + UDP-alpha-D-galactofuranose = beta-D-galactofuranosyl-(1->5)-beta-D-galactofuranosyl-(1->4)-alpha-L-rhamnosyl-(1->3)-N-acetyl-alpha-D-glucosaminyl-diphospho-trans,octa-cis-decaprenol + UDP + H(+)
- ModelSEED rxn21375 (RXN-11075.c; rhamnopyranosyl-N-acetylglucosaminyl-diphospho-decaprenol beta-1,3/1,4-galactofuranosyltransferase): UDP-D-galacto-1,4-furanose + beta-D-Galf-Rha-GlcNAc-P-P-C50 = UDP + beta-D-Galf-(1->5)-beta-D-Galf-Rha-GlcNAc-P-P-C50
